5'-pGpA(2'-5') + H2O = 5'-GpA(2'-5') + phosphate
Rhea reaction RHEA:78343

Left side:
- 5'-pGpA(2'-5') [5'-pGpA(2'-5')(3−)]: CHEBI:228270; formula C20H23N10O14P2, charge -3; SMILES Nc1nc2c(ncn2[C@@H]2O[C@H](COP(=O)([O-])[O-])[C@@H](O)[C@H]2OP(=O)([O-])OC[C@H]2O[C@@H](n3cnc4c(N)ncnc43)[C@H](O)[C@@H]2O)c(=O)[nH]1
- H2O [water]: CHEBI:15377; formula H2O, charge 0; SMILES O
Right side:
- 5'-GpA(2'-5') [5'-GpA(2'-5')(1−)]: CHEBI:228271; formula C20H24N10O11P, charge -1; SMILES Nc1nc2c(ncn2[C@@H]2O[C@H](CO)[C@@H](O)[C@H]2OP(=O)([O-])OC[C@H]2O[C@@H](n3cnc4c(N)ncnc43)[C@H](O)[C@@H]2O)c(=O)[nH]1
- phosphate [hydrogenphosphate]: CHEBI:43474; formula HO4P, charge -2; SMILES O=P([O-])([O-])O
Reaction SMILES (left to right): NC1=NC2=C(/N=C\N2[C@@H]2O[C@H](COP(=O)([O-])[O-])[C@@H](O)[C@H]2OP(=O)([O-])OC[C@H]2O[C@@H](N3/C=N\C4=C3N=CN=C4N)[C@H](O)[C@@H]2O)C(=O)N1.[H]O[H]>>NC1=NC2=C(/N=C\N2[C@@H]2O[C@H](CO)[C@@H](O)[C@H]2OP(=O)([O-])OC[C@H]2O[C@@H](N3/C=N\C4=C3N=CN=C4N)[C@H](O)[C@@H]2O)C(=O)N1.O=P([O-])([O-])O
Status: approved, chemically balanced.
Specific form of: a phosphate monoester + H2O = an alcohol + phosphate (RHEA:15017)

Enzymes curated in Swiss-Prot (4 proteins, 4 organisms):
- Homo sapiens (Human): SMPDL3A, Cyclic GMP-AMP phosphodiesterase SMPDL3A (Q92484; physiological direction left-to-right; experimental; PMID:37890481)
- Bos taurus (Bovine): SMPDL3A, Cyclic GMP-AMP phosphodiesterase SMPDL3A (Q3ZC91; physiological direction left-to-right; by similarity)
- Mus musculus (Mouse): Smpdl3a, Cyclic GMP-AMP phosphodiesterase SMPDL3A (P70158; physiological direction left-to-right; by similarity)
- Rattus norvegicus (Rat): Smpdl3a, Cyclic GMP-AMP phosphodiesterase SMPDL3A (Q641Z7; physiological direction left-to-right; by similarity)

Literature: PMID:37890481
